Peptidoglycans (PGN) bind to a peptidoglycan recognition protein receptor, PGRP-LC/LE

Organism: Drosophila melanogaster
Source: Reactome R-DME-209171

Parent pathway: Formation of the PGN:PGRP-LC/LE receptor 'signalling complex'

Spatzle (SPZ) dimer binding leads to Toll (TL) receptor homodimerisation and activation.
PMID: 15199954

Steps (the source gives no order):

(1) Polymeric PGN binds to PGRP-LCx at the plasma membrane
Peptidoglycan recognition protein, PGRP-LCx, receptor exhibits strong affinity for both polymeric and monomeric peptidoglycans.
Reaction: PGRP-LCx [plasma membrane] + Poly PGN [extracellular region] -> Poly PGN:PGRP-LCx [plasma membrane]
Where:
  Poly PGN = complex of tat-BP, (GlcNAc+MurNac)n
  Poly PGN:PGRP-LCx = complex of PGRP-LCx, Poly PGN
PMID: 15142531, 15585858, 15843462
Leads on, in another pathway, to: Polymeric PGN bound PGRP-LCx multimerises at the plasma membrane (in Peptidoglycan bound PGRP-LC/LE oligomerises)

(2) Monomeric PGN binds to PGRP-LCx at the plasma membrane
Peptidoglycan recognition protein, PGRP-LCa receptor shows only a low affinity for peptidoglycans (PGN). However, PGRP-LCx receptor exhibits strong affinity for them.
Reaction: tat-BP [extracellular region] + PGRP-LCx [plasma membrane] -> Mono PGN:PGRP-LCx [plasma membrane]
Where:
  Mono PGN:PGRP-LCx = complex of tat-BP, PGRP-LCx
PMID: 16006509, 16767093, 16556841, 15142531, 15843462, 16428381
Leads on, in another pathway, to: Monomeric PGN bound PGRP-LCx heterodimerises with PGRP-LCa at the plasma membrane (in Peptidoglycan bound PGRP-LC/LE oligomerises)

(3) Monomeric PGN binds to PGRP-LE in the cytosol
Peptidoglycan recognition protein, PGRP-LE receptor contains no predicted transmembrane domain or signal sequence and so is predicted to be an intracellular receptor. The recognition of the monomeric diaminopimelic acid (DAP)-type peptidoglycan (PGN) tracheal cytotoxin, TCT by PGRP-LE occurs intracellularly. However, it is postulated that the PGRP domain of a truncated PGRP-LE can also function outside the cell in a CD14-like manner by presenting DAP-type PGNs to cell surface PGRP-LC receptors.
Reaction: PGRP-LE + tat-BP -> Mono PGN:PGRP-LE
Takes place in: cytosol
Where:
  Mono PGN:PGRP-LE = complex of PGRP-LE, tat-BP
PMID: 16767093, 16428381
Leads on, in another pathway, to: Monomeric PGN bound PGRP-LE oligomerises in the cytosol (in Peptidoglycan bound PGRP-LC/LE oligomerises)

Genes (2): PGRP-LC, PGRP-LE